MNXR204557: reaction in the MetaNetX namespace

Reaction: Dextrin [side 1] + H(+) [side 1] + ADP [side 1] + phosphate [side 1] = Dextrin [side 2] + ATP [side 1] + H2O [side 1]
Mass and charge balanced. Transport between compartments.
Compounds:
- Dextrin (MNXM1560586; vmhM:dextrin), C18H32O16, charge 0, SMILES OC[C@H]1OC(O[C@H]2[C@H](O)[C@@H](O)C(O[C@H]3[C@H](O)[C@@H](O)[C@@H](O)O[C@@H]3CO)O[C@@H]2CO)[C@H](O)[C@@H](O)[C@@H]1O
- H(+) (MNXM1; mnx:PROTON), H, charge 1, SMILES [H+]
- ADP (MNXM40333; chebi:456216), C10H12N5O10P2, charge -3, SMILES NC1=NC=NC2=C1N=CN2[C@@H]1O[C@H](COP(=O)([O-])OP(=O)([O-])[O-])[C@@H](O)[C@H]1O
- phosphate (MNXM9; chebi:43474), HO4P, charge -2, SMILES [H]OP(=O)([O-])[O-]
- ATP (MNXM3; chebi:30616), C10H12N5O13P3, charge -4, SMILES NC1=NC=NC2=C1N=CN2[C@@H]1O[C@H](COP(=O)([O-])OP(=O)([O-])OP(=O)([O-])[O-])[C@@H](O)[C@H]1O
- H2O (WATER; mnx:WATER), H2O, charge 0, SMILES [H]O[H]

The same reaction in each source database:
- VMH DEXTRINabc: Water [cytosol] + ATP [cytosol] + Dextrin [extracellular] => h [cytosol] + ADP [cytosol] + hydrogenphosphate [cytosol] + Dextrin [cytosol]
- VMH DEXTRINabcpp: Water [cytosol] + ATP [cytosol] + Dextrin [periplasm] => h [cytosol] + ADP [cytosol] + hydrogenphosphate [cytosol] + Dextrin [cytosol]
